Regulon: GltC regulon
Organism: Bacillus licheniformis DSM 13
Source: RegPrecise 3
Regulator type: Transcription factor
Regulation mode: activator
Size: 3 genes in 2 operons
Method: comparative genomics reconstruction; positions are relative to the first gene's start codon
Biological process: Glutamate metabolism
Effector: Glutamate; 2-oxoglutarate; RocG, glutamate dehydrogenase
Regulator family: LysR
Regulator locus tag: BLi02163
Regulog: GltC - Bacillales

Regulated operons:
- gltA-gltB. Sites: ATCTCAAAATGAGAT at -131 (score 5.2); ATCTAAATTATATAT at -109 (score 5.3). Genes: gltA (BLi02162): Glutamate synthase [NADPH] large chain (EC 1.4.1.13); gltB (BLi02161): Glutamate synthase [NADPH] small chain (EC 1.4.1.13).
- gltC. Sites: ATATATAATTTAGAT at -54 (score 5.3); ATCTCATTTTGAGAT at -32 (score 5.2). Genes: gltC (BLi02163): Transcription activator of glutamate synthase, LysR family.
